Automatic matches of the figure's words to Homo sapiens gene names (unchecked): PCF11, CTD, XRN1

Caption: lncRNAs are transcribed from the NFR within the genome. Their transcriptional termination occurs via two main pathways: the CPF-CF pathway (blue colour, numbered with 1, 2 and 3) or the NNS pathway (red coloured, numbered with i and ii). Following termination, these lncRNAs are typically targeted for degradation through either the NMD pathway (blue coloured, numbered with 4) or TRAMP complex-mediated degradation (red coloured, numbered with iii) respectively. Some lncRNAs terminated by the CPF-CF pathway are also degraded by nucleus exosome. The figure was created using BioRender (https://biorender.com/)
Paper: Functional analysis and transcriptional profiling of non-coding RNAs in yeast. Tanda Qi, et al. Biochem J. 2025 Oct 01;482(19). PMC12599242, F2
Pathway figure: Cellular fate of lncRNAs in yeast
